Pathway: L-threonine biosynthesis
Organism: Campylobacter jejuni (strain RM1221)

Class: Amino-acid biosynthesis

Sub-pathway: L-threonine from L-aspartate
Step 4 of 5: Homoserine kinase, gene thrB (CJE0129), UniProt Q5HX32, EC 2.7.1.39
  L-homoserine + ATP = O-phospho-L-homoserine + ADP + H(+) [RHEA:13985]
  Location: Cytoplasm
  Evidence for the pathway: by sequence model
